Relations of Homo sapiens KRBOX4 in Comparative Toxicogenomics Database, through Pathway Commons
Gene-to-gene relations here were derived automatically, often by joining two papers through a shared chemical. They need not mean that one gene acts on the other.

KRBOX4 is affected by 17beta-estradiol [PMID 19167446]; CGP 52608 [PMID 28238834]; N(alpha)-methyl-L-tryptophan [PMID 31054353]; aflatoxin B1 [PMID 30157460]; benzo[a]pyrene [PMID 27901495]; benzo[a]pyrene diol epoxide I [PMID 19150397]; cyclosporin A [PMID 20106945, 25562108]; dicrotophos [PMID 28302478]; ethyl methanesulfonate [PMID 23649840]; geraniol [PMID 27683099]; methyl methanesulfonate [PMID 23649840]; sunitinib [PMID 31533062]; valproic acid [PMID 25979313].
KRBOX4 is in a complex with RORA.